A drug

[Properties]
* Formula: C10H12N4O3
* Exact mass: 236.0909
* Mol weight: 236.23

[Efficacy]
* Hemostatic, Vascular reinforcement

[Class]
* Blood modifier agent
* DG02016  Hemostatics

Name of this drug: Carbazochrome (JAN/INN)
KEGG drug D01864

[Classification]
* Anatomical Therapeutic Chemical (ATC) classification > B BLOOD AND BLOOD FORMING ORGANS > B02 ANTIHEMORRHAGICS > B02B VITAMIN K AND OTHER HEMOSTATICS > B02BX Other systemic hemostatics > B02BX02 Carbazochrome
* Risk category of Japanese OTC drugs > Third-class OTC drugs > Inorganic and organic chemicals > Carbazochrome
* Drug groups > Blood modifier agent > DG02016  Hemostatics > DG00173  Carbazochrome

[Comment]
* ATC code: B02BX02
* Chemical structure group: DG00173
* Product (DG00173): D01525<JP>

[Cross-references]
* CAS: 69-81-8
* PubChem: 7848926
* ChEBI: 31349
* LigandBox: D01864
* J-GLOBAL: J1.420F
